Drug: Xamoterol fumarate (USAN)
KEGG drug D06329

## Properties
  Formula: (C16H25N3O5)2. C4H4O4
  Exact mass: 794.3698
  Mol weight: 794.85

## Efficacy
  Cardiotonic, beta1-Adrenergic receptor partial agonist

## Targets
  ADRB1

## Pathways of the targets
  Neuroactive ligand-receptor interaction (hsa04080)
  Adrenergic signaling in cardiomyocytes (hsa04261)

## Interactions
  Drug interaction

## Class
  Cardiovascular agent
  DG01703  Cardiotonic

## Classification
  Anatomical Therapeutic Chemical (ATC) classification > C CARDIOVASCULAR SYSTEM > C01 CARDIAC THERAPY > C01C CARDIAC STIMULANTS EXCL. CARDIAC GLYCOSIDES > C01CX Other cardiac stimulants > C01CX07 Xamoterol
  Drug groups > Cardiovascular agent > DG01703  Cardiotonic > DG00231  Xamoterol
  Target-based classification of drugs > G Protein-coupled receptors > Rhodopsin family > Adrenaline > ADRB1

## Comment
  ATC code: C01CX07
  Chemical structure group: DG00231

## Cross-references
  CAS: 90730-93-1
  PubChem: 47207986
  LigandBox: D06329
  NIKKAJI: J2.194.310J
